KIF3A
Organism: Homo sapiens
Identifier: Q9Y496
Protein name: Kinesin-like protein KIF3A

Regulation collected from pathway and interaction resources:
- ARRB2 (Beta-arrestin-2) activates KIF3A [SIGNOR; PMID 16908539, 23074268]
- CAMK2A (Calcium/calmodulin-dependent protein kinase type II subunit alpha) acts on KIF3A [HPRD, PhosphoSite, iPTMnet, phosphoELM; PMID 24338362, 25878107]
- CILK1 (Serine/threonine-protein kinase ICK) acts on KIF3A [PhosphoSite, REACH; PMID 32178256, 32935890]
- NEK1 (Serine/threonine-protein kinase Nek1) acts on KIF3A [HPRD, InnateDB, PhosphoPoint, SPIKE; PMID 14690447, 17145710]
- AP3B1 (AP-3 complex subunit beta-1) activates KIF3A [DIP, IntAct, Lit-BM-17, SIGNOR; PMID 19934039]
- ARRB1 (Beta-arrestin-1) activates KIF3A [KEGG, SIGNOR; PMID 18497258]
- MAP3K10 (Mitogen-activated protein kinase kinase kinase 10) acts on KIF3A [HPRD, Lit-BM-17, PhosphoPoint; PMID 9427749]
- MAP3K11 (Mitogen-activated protein kinase kinase kinase 11) acts on KIF3A [HPRD, PhosphoPoint; PMID 9427749]
- FOXP3 (Forkhead box protein P3) regulates transcription of KIF3A [HTRIdb; PMID 20554955]
- Phosphorylation at Thr672 by CILK1 [PhosphoSite, REACH; PMID 32935890]
- Phosphorylation at Ser687 by CAMK2A [HPRD, PhosphoSite, phosphoELM]
- Binding partners, no direction known: APP [HINT, InnateDB; PMID 21244100, 21832049]; GRB2 [SPIKE; PMID 20936779]; KIF3B [HINT, HPRD; PMID 26496610, 33961781, 35271311, 7559760]; KIF3C [HINT, HPRD; PMID 26496610, 33961781, 35271311, 9450952]; KIFAP3 [HINT, IntAct; PMID 16298999, 26496610, 33961781, 35271311]; PLEKHA5 [SPIKE; PMID 20936779]

Intercellular roles and location: intracellular